MNXR192108: Sphingomyelin ceramide-phosphohydrolase

Reaction: Sphingomyelin + H2O = an N-acylsphing-4-enine 1-phosphate + choline
Not balanced or not checked.
Compounds:
- Sphingomyelin (MNXM1107931; seedM:cpd00431), C24H48N2O6P*, charge 0, SMILES [*]C(=O)N[C@@H](COP(=O)([O-])OCC[N+](C)(C)C)[C@H](O)/C=C/CCCCCCCCCCCCC
- H2O (WATER; mnx:WATER), H2O, charge 0, SMILES [H]O[H]
- an N-acylsphing-4-enine 1-phosphate (MNXM741442; chebi:57674), C19H35NO6P*, charge -2, SMILES [*]C(=O)N[C@@H](COP(=O)([O-])[O-])[C@H](O)/C=C/CCCCCCCCCCCCC
- choline (MNXM90; chebi:15354), C5H14NO, charge 1, SMILES C[N+](C)(C)CCO
EC numbers: 3.1.4.41 (sphingomyelin phosphodiesterase D)

The same reaction in each source database:
- ModelSEED rxn01845 (Sphingomyelin ceramide-phosphohydrolase; R02542): H2O + Sphingomyelin = H+ + Choline + Ceramide phosphate
